MNXR168205: pimeloyl-[acyl-carrier protein] methyl ester esterase

Reaction: 6-carboxyhexanoyl-[ACP] methyl ester + H2O = 6-carboxyhexanoyl-[ACP] + methanol
Not balanced or not checked.
EC numbers: 3.1.1.85 (pimeloyl-[acyl-carrier protein] methyl ester esterase)

The same reaction in each source database:
- Rhea 42700: 6-carboxyhexanoyl-[ACP] methyl ester + H2O = 6-carboxyhexanoyl-[ACP] + methanol + H(+)
